TCHP (trichoplein, keratin filament binding)
Signalling relations curated in SPIKE. Organism: Homo sapiens.

- Interacts with: TEX11 (Y2H) [PMID 16189514, 17145710]; NME7 (Y2H) [PMID 16189514, 17145710]; CCDC85B (Y2H) [PMID 16189514]; VIM (Y2H) [PMID 16189514, 17145710]; KRT15 (Y2H) [PMID 16189514, 17145710]